The putative effects of over-expressed CFL-1 on DNA repair
The Actin Depolymerizing Factor (ADF)/Cofilin Signaling Pathway and DNA Damage Responses in Cancer. Chun-Yuan Chang, et al. Int J Mol Sci. 2015 Feb;16(2):4095-4120. PMC4346946, Figure 5

The putative effects of over-expressed CFL-1 on DNA repair. (A) Under normal condition, IR-induced DNA damage will trigger the activation of the ATM kinase, which phosphorylates H2AX encompassing DNA damage sites. 53BP1 will recognize γ-H2AX and recruit additional DNA repair molecules to fix the damaged DNA and lead to cell survival; and (B) Over-expression of wild type CFL-1 (phosphorylatable) may enter and locate around DNA. After IR, the ATM kinase remains to be activated, but cannot phosphorylate H2AX. Recruitment of 53BP1 to the γ-H2AX sites fails, so that the DNA repair capacity is impaired and results in cell death.

Automatic matches of the figure's words to Homo sapiens gene names (unchecked): MARK1, DSTN, CFL1, TP53BP1, CFL2, ATM
